EC 1.14.11.4: procollagen-lysine 5-dioxygenase

Other names: lysine,2-oxoglutarate 5-dioxygenase; lysine hydroxylase; lysyl hydroxylase; procollagen-lysine,2-oxoglutarate 5-dioxygenase
Class: Oxidoreductases (EC 1.-.-.-) > Acting on paired donors, with incorporation or reduction of molecular oxygen. The oxygen incorporated need not be derived from O2 (EC 1.14.-.-) > With 2-oxoglutarate as one donor, and incorporation of one atom each of oxygen into both donors (EC 1.14.11.-)
Reaction catalysed:
- L-lysyl-[collagen] + 2-oxoglutarate + O2 = (5R)-5-hydroxy-L-lysyl-[collagen] + succinate + CO2
Rhea reactions: L-lysyl-[collagen] + 2-oxoglutarate + O2 = (5R)-5-hydroxy-L-lysyl-[collagen] + succinate + CO2 (RHEA:16569)
Cofactors recorded on its proteins: L-ascorbate (16), Fe(2+) (15), Mn(2+) (5), Fe cation (1)

Swiss-Prot proteins (16 in 9 organisms):
- Acanthamoeba polyphaga mimivirus (APMV): MIMI_L230 (Q5UQC3)
- Bos taurus (Bovine): PLOD1 (O77588)
- Caenorhabditis elegans: let-268 (Q20679)
- Drosophila melanogaster (Fruit fly): Plod (Q9VTH0)
- Gallus gallus (Chicken): PLOD1 (P24802)
- Homo sapiens (Human): PLOD1 (Q02809), PLOD2 (O00469), PLOD3 (O60568)
- Mus musculus (Mouse): Plod1 (Q9R0E2), Plod2 (Q9R0B9), Plod3 (Q9R0E1)
- Pongo abelii (Sumatran orangutan) (Pongo pygmaeus abelii): PLOD1 (Q5R9N3), PLOD3 (Q5R6K5)
- Rattus norvegicus (Rat): Plod1 (Q63321), Plod2 (Q811A3), Plod3 (Q5U367)
